Regulon: MED92_15328 regulon
Species: Marinomonas sp. MWYL1
Database: RegPrecise 3
Regulator family: GntR/MocR
Regulator locus tag: Mmwyl1_3154
Regulog: MED92_15328 - Oceanospirillales/Alteromonadales
Regulator type: Transcription factor
Size: 2 genes in 1 operons
Method: comparative genomics reconstruction; positions are relative to the first gene's start codon

Regulated operons:
- Mmwyl1_3153-Mmwyl1_3152. Site: ATCTGTGCCTA-(13)-TATTGTGCCTG at -115 (score 8). Genes: Mmwyl1_3153: putative Cytochrome bd2, subunit I / Cyanide insensitive terminal oxidase, subunit I; Mmwyl1_3152: putative Cytochrome bd2, subunit II.
